IFNA8
Organism: Homo sapiens
Protein name: Interferon alpha-8

Receptors in cell-cell communication lists:
IFNAR1 (Interferon alpha/beta receptor 1): listed by CellCall (via LIANA), CellTalkDB, ConnectomeDB2025, Guide to Pharmacology (via LIANA), LRdb, NicheNet v1, NicheNet v2, OmniPath ligrecextra, Pavlicev 2017, Qiao 2014, Ramilowski 2015, connectomeDB2020, iTALK; secreted ligand; literature supported; stimulation; PMID 21856167, 17174979, 7932753, 7592797
IFNAR2 (Interferon alpha/beta receptor 2): listed by CellCall (via LIANA), CellTalkDB, ConnectomeDB2025, Guide to Pharmacology (via LIANA), LRdb, NicheNet v1, NicheNet v2, OmniPath ligrecextra, Pavlicev 2017, Qiao 2014, Ramilowski 2015, connectomeDB2020, iTALK; secreted ligand; literature supported; stimulation; PMID 8969169, 17174979, 21856167, 10395669
IFNAR1+IFNAR2: listed by CellCall (via LIANA), CellChatDB (via LIANA), CellChatDB v2, CellPhoneDB v5, Cellinker (via LIANA), ICELLNET (via LIANA), ICELLNET v2, LIANA consensus, OmniPath ligrecextra; IFN-I signalling; secreted signaling; KEGG: hsa04060; Signaling by Interferon; ligand-receptor; Cytokine: type 2; PMID 15032600, 8969169, 21856167
GPR152 (Probable G protein-coupled receptor 152): listed by CellPhoneDB (via LIANA), LIANA consensus
IFNA2+IFNAR1+IFNAR2: listed by CellPhoneDB (via LIANA), OmniPath ligrecextra